MNXR143342: Beta-Glucuronidase

Reaction: D-glucuronate (MNXM1105765) + alpha-CEHC (MNXM730635) = Alpha-CEHC-glucuronide (MNXM739689) + H2O (WATER)
Mass and charge balanced.
Compounds:
- D-glucuronate (MNXM1105765; chebi:58720), C6H9O7, charge -1, SMILES O=C([O-])[C@H]1OC(O)[C@H](O)[C@@H](O)[C@@H]1O
- alpha-CEHC (MNXM730635; chebi:88427), C16H22O4, charge 0, SMILES CC1=C(C)C2=C(CCC(C)(CCC(=O)O)O2)C(C)=C1O
- Alpha-CEHC-glucuronide (MNXM739689; biggM:CE5853), C22H29O10, charge -1, SMILES CC1=C(C)C2=C(CCC(C)(CCC(=O)O[C@H]3O[C@@H](C(=O)O)[C@@H](O)[C@@H](O)[C@H]3O)O2)C(C)=C1[O-]
- H2O (WATER; mnx:WATER), H2O, charge 0, SMILES [H]O[H]

The same reaction in each source database:
- BiGG RE3381C (Beta-Glucuronidase): D-Glucuronate + H+ + 3'-carboxy-alpha-chromanol = H2O H2O + Alpha-CEHC-glucuronide
- BiGG RE3381E (Beta-Glucuronidase): D-Glucuronate + H+ + 3'-carboxy-alpha-chromanol = H2O H2O + Alpha-CEHC-glucuronide
- BiGG RE3381L (RE3381): D-Glucuronate + H+ + 3'-carboxy-alpha-chromanol = H2O H2O + Alpha-CEHC-glucuronide
- VMH RE3381C: Water + alpha-CEHC-glucuronide => h + D-glucuronate + 3-carboxy-alpha-chromanol
- VMH RE3381E: Water + alpha-CEHC-glucuronide => h + D-glucuronate + 3-carboxy-alpha-chromanol
- VMH RE3381L: Water + alpha-CEHC-glucuronide => h + D-glucuronate + 3-carboxy-alpha-chromanol
